A biosynthetic gene cluster
Organism: Streptomyces avermitilis MA-4680 = NBRC 14893 (NCBI taxon 227882)
Biosynthetic class: other
Locus: BA000030.3, positions 6792146-6800400
Annotation: completeness unknown, quality questionable.

Genes, in cluster order
- SAV_5615 (BAC73327.1): putative cysteine synthase. predicted role: biosynthetic; domains AesC, PALP
- SAV_5616 (BAC73328.1): putative amino acid decarboxylase. predicted role: biosynthetic; domains AesB, Orn_Arg_deC_N
- arcB3 (SAV_5617, BAC73329.1): putative ornithine cyclodeaminase. predicted role: biosynthetic; domains AesA
- SAV_5618 (BAC73330.1): putative oxygenase
- oppA8 (SAV_5619, BAC73331.1): putative peptide ABC transporter solute-binding protein. predicted role: transport
- oppB8 (SAV_5620, BAC73332.1): putative peptide ABC transporter permease protein. predicted role: transport

References: PMID 29667664

This cluster makes ethylenediaminesuccinic acid hydroxyarginine (EDHA) (MIBiG BGC0001587).

Compounds
- ethylenediaminesuccinic acid hydroxyarginine (EDHA): C12H23N5O7, 349.1597 Da; SMILES N=C(N)NCC(O)CC(C(O)=O)NCCNC(CC(O)=O)C(O)=O; bioactivity: siderophore